Published model iSS724: Reactions with no subsystem (part 3 of 3)
Organism: an organism that the file does not name
1304 reactions.

849. ADH4c
   H2O + N2-Succinyl-GLUGSAL + NAD <=> H + NADH + NSUCG  (cytoplasm)

850. CYP7B11
   NSUCG => GLU + SUCC  (cytoplasm)

851. HPDb
   O2 + PHPYR <=> CO2 + HPA  (cytoplasm)

852. CYP39A1
   HPA => DHPA  (cytoplasm)

853. MIF
   PHPYR <=> enol-PHPYR  (cytoplasm)

854. BPGM2
   3PG <=> 2PG  (cytoplasm)

855. BPGM3
   23PDG + H2O <=> 3PG + PI  (cytoplasm)

856. ACYP1a
   13PDG + H2O => 3PG + PI  (cytoplasm)

857. BPGM1
   13PDG => 23PDG  (cytoplasm)

858. RBKS1
   RIB + ATP C10H12N5O13P3 <=> ADP + R5P  (cytoplasm)

859. RPPK
   R5P + ATP C10H12N5O13P3 <=> ADP + PRPP  (cytoplasm)

860. PRPS2
   GLN + PRPP => GLU + PPi + PRAM  (cytoplasm)

861. QPRT
   PRPP + QA => CO2 + NAMN + PPi  (cytoplasm)

862. FACTRA31
   PRPP <=> PRPPm  (cytoplasm)

863. RPIA
   RL5P <=> R5P  (cytoplasm)

864. ADH7j
   H2O + NAD + TMAA <=> H + NADH + TMAB  (cytoplasm)

865. SRM
   DSAM + PTRSC => 5MTA + SPRMD  (cytoplasm)

866. SRMa
   5MTA + SPRM => DSAM + SPRMD  (cytoplasm)

867. MUT
   MMCOAm <=> SUCCOAm  (cytoplasm)

868. DHFR4
   FOL + NADH => NAD + THF  (cytoplasm)

869. MFT
   FOL <=> FOLm  (cytoplasm)

870. HK14
   FRU + ATP C10H12N5O13P3 <=> ADP + F6P  (cytoplasm)

871. PFKFB2
   F6P + ATP C10H12N5O13P3 => ADP + F26P  (cytoplasm)

872. PFKlmp
   F6P + ATP C10H12N5O13P3 => ADP + FDP  (cytoplasm)

873. FBP2
   FDP => F6P + PI  (cytoplasm)

874. MPI1
   MAN6P <=> F6P  (cytoplasm)

875. GPI1b
   bG6P <=> F6P  (cytoplasm)

876. GPI1a
   G6P <=> F6P  (cytoplasm)

877. GAA
   H2O + SUC <=> FRU + GLC  (cytoplasm)

878. Aldose 1 epimerase (GALM)
   GLC <=> bGLC  (cytoplasm)

879. HK15
   ATP C10H12N5O13P3 + bGLC <=> ADP + bG6P  (cytoplasm)

880. GPI1c
   G6P <=> bG6P  (cytoplasm)

881. GLB1d
   KLACT <=> bGLC + bKLAC  (cytoplasm)

882. HK13
   MAN + ATP C10H12N5O13P3 <=> ADP + MAN6P  (cytoplasm)

883. G6PCa
   MAN6P <=> MAN + PI  (cytoplasm)

884. HK12
   MAN + ATP C10H12N5O13P3 => ADP + MAN6P  (cytoplasm)

885. PMM2
   MAN6P <=> MAN1P  (cytoplasm)

886. GLAc
   RAF => GLAC + SUC  (cytoplasm)

887. GAAb
   SUC => FRU + GLC  (cytoplasm)

888. GLB1c
   LACT + PI => LACTP  (cytoplasm)

889. PGM2b
   G6P <=> G1P  (cytoplasm)

890. UGP2
   G1P + UTP <=> PPi + UDPG  (cytoplasm)

891. UGDH
   2 NAD + UDPG <=> 2 NADH + UDPGN  (cytoplasm)

892. UGT2B5
   UDPGN <=> UDP + bDGN  (cytoplasm)

893. GUSBa
   bDGN => GNA  (cytoplasm)

894. UGTLA2
   Bilirubin + 2 UDPGN => Bilirubin beta-diglucuronide + 2 UDP  (cytoplasm)

895. PC4
   GDAG + UDPG => DGDAG + UDP  (cytoplasm)

896. GYS1
   UDPG => GLYCOGEN + UDP  (cytoplasm)

897. GBE1
   GLYCOGEN + PI => G1P  (cytoplasm)

898. AMY1
   GLYCOGEN <=> DEXTRIN  (cytoplasm)

899. DEXGH
   GLYCOGEN => GLC  (cytoplasm)

900. ENPP12
   UDPG => G1P + UMP  (cytoplasm)

901. GALE
   UDPG <=> UDPGAL  (cytoplasm)

902. NSDHL5
   2 NAD + UDPGAL => 2 NADH + UDPGAT  (cytoplasm)

903. PC5
   GADDAG + UDPGAL => DGALDAG + UDP  (cytoplasm)

904. GLAh
   DGALDAG => GDAG + GLAC  (cytoplasm)

905. GGTBd
   GALCER + UDPGAL => DGALCER + UDP  (cytoplasm)

906. GLAi
   DGALCER => GALCER + GLAC  (cytoplasm)

907. GLB14
   GALCER => CER3 + bGLAC  (cytoplasm)

908. SGL6
   UDPGAL => GALN + UDP  (cytoplasm)

909. GLB1e
   GALN => GLAC  (cytoplasm)

910. GGTBb
   GD2 + UDPGAL => GD1b + UDP  (cytoplasm)

911. SGL9
   G6P => MI1P  (cytoplasm)

912. IMPA2
   MI1P => MYOI + PI  (cytoplasm)

913. ENTPD14
   ITP => IDP + PI  (cytoplasm)

914. PFK1a
   CTP + TAG6P <=> CDP + TAG16P  (cytoplasm)

915. UCKb
   CMP + ATP C10H12N5O13P3 <=> ADP + CDP  (cytoplasm)

916. AK5b
   CMP + GTP <=> CDP + GDP  (cytoplasm)

917. NME22
   CDP + ATP C10H12N5O13P3 <=> ADP + CTP  (cytoplasm)

918. POLR2Ka
   CTP <=> PPi  (cytoplasm)

919. ENTPD15
   CTP => CDP + PI  (cytoplasm)

920. PNPT1b
   PI <=> CDP  (cytoplasm)

921. ENTPD16
   CDP => CMP + PI  (cytoplasm)

922. CTPTRA1
   CTP <=> CTPm  (cytoplasm)

923. PFK1b
   TAG6P + UTP <=> TAG16P + UDP  (cytoplasm)

924. TSTA3
   GDP-FUC + NAD <=> GDPDDM + H + NADH  (cytoplasm)

925. GMDS
   GDPMAN <=> GDPDDM + H2O  (cytoplasm)

926. HMGCR
   H3MCOA + 2 NADPH => COA + MVL + 2 NADP  (cytoplasm)

927. MVK
   MVL + ATP C10H12N5O13P3 => ADP + PMVL  (cytoplasm)

928. FACTRA27
   MVL <=> MVLm  (cytoplasm)

929. HADHSC2
   HACOA + NAD <=> NADH + OACOA  (cytoplasm)

930. PGCDH
   D6PGC + NADP => D6PDGC + NADPH  (cytoplasm)

931. PGD
   D6PGC + NADP <=> CO2 + NADPH + RL5P  (cytoplasm)

932. GRHPR
   GLYC + NADP => GLX + H + NADPH  (cytoplasm)

933. HAO1
   GLYC + O2 => GLX + H2O2  (cytoplasm)

934. VKORC1
   VITKE => VITK  (cytoplasm)

935. DIA4
   NADH + VITK => NAD + VITKR  (cytoplasm)

936. CHDHa
   Betaine aldehyde + NADH => CHO + NAD  (cytoplasm)

937. CHDHb
   Betaine aldehyde + FAD + H2O => BET + FADH2  (cytoplasm)

938. CAS1
   2 H2O2 => 2 H2O + O2  (cytoplasm)

939. PRDX5b
   H2O2 + MEOH => FORA + 2 H2O  (cytoplasm)

940. HPG01
   FORA => METTHF  (cytoplasm)

941. TDO2
   O2 + TRP => FKYN  (cytoplasm)

942. AFMIDc
   FKYN => FOUR + KYN  (cytoplasm)

943. KMO
   KYN + NADPH + O2 => HKYN + NADP  (cytoplasm)

944. KYNUc
   HKYN => ALA + HAN  (cytoplasm)

945. HAAO
   HAN + O2 => CMUSA  (cytoplasm)

946. ACMSC
   CMUSA => AM6SA + CO2  (cytoplasm)

947. NAGK
   AM6SA + NAD => AMUCO + NADH  (cytoplasm)

948. PDEb
   AMUCO + NADPH => AKA + NADP + NH3  (cytoplasm)

949. HPG18
   CMUSA => QA  (cytoplasm)

950. FACTRA33
   QA <=> QAm  (cytoplasm)

951. HRMT1L12
   CH3-R + HAN <=> 3-Methoxyanthranilate  (cytoplasm)

952. HPDa
   4HPP + O2 => CO2 + HOMOGEN  (cytoplasm)

953. HGD
   HOMOGEN + O2 => MACAC  (cytoplasm)

954. GSTZ1
   MACAC => FUACAC  (cytoplasm)

955. FAH
   FUACAC => ACTAC + FUM  (cytoplasm)

956. INDO1
   Melatonin + O2 <=> FAMKYN  (cytoplasm)

957. CYP1A1
   Melatonin + O2 + RFP <=> 6-Hydroxymelatonin + H2O + OFP  (cytoplasm)

958. BBOX1a
   3-DehydroxyCAR => CAR  (cytoplasm)

959. NTDM
   NADPH + O2 + TMA => NADP + TMAO  (cytoplasm)

960. CYP7B15
   CHLE + NADPH + O2 => CHLEE + NADP  (cytoplasm)

961. CYP27B1
   Calcidiol + NADPH + O2 <=> Calcitriol + H2O + NADP  (cytoplasm)

962. NOS13
   ARG + NADPH + O2 <=> H2O + HARG + NADP  (cytoplasm)

963. NOS12
   2 HARG + H + NADPH + O2 <=> 2 CITR + NADP + 2 Nitric oxide  (cytoplasm)

964. NOS11
   2 ARG + NADPH + O2 => 2 CITR + NADP + 2 NO  (cytoplasm)

965. PAHa
   NADPH + O2 + PHE => NADP + TYR  (cytoplasm)

966. TYR5
   L-Dopachrome => CO2 + DHI  (cytoplasm)

967. TYR4
   2 DHI + O2 => 2 H2O + 2 Indole-5,6-quinone  (cytoplasm)

968. TYR3
   2 HQN + 2 O2 => 2 QN  (cytoplasm)

969. BCDO2
   2 6-Hydroxynicotinate + O2 <=> 2 2,5-Dihydroxypyridine + 2 CO2  (cytoplasm)

970. CP
   4 H + 4 IronII + O2 => 2 H2O + 4 IronIII  (cytoplasm)

971. ADH7c
   GLL + NAD <=> GLA + NADH  (cytoplasm)

972. ADH7g
   NAD + PRYPA <=> NADH + PRYP  (cytoplasm)

973. AHD2c
   BYA + NAD => BYT + NADH  (cytoplasm)

974. AOX1b
   2 MNAM + 2 O2 => 2 H2O2 + NM2PCAR + NM4PCAR  (cytoplasm)

975. AOX1e
   GENALD + H2O + O2 => GEN + H2O2  (cytoplasm)

976. ACADSa
   BACOA + NAD <=> BECOA + NADH  (cytoplasm)

977. MITTRA37
   BECOA <=> BECOAm  (cytoplasm)

978. FFAM01
   BACOA + FAD => CROCOA + FADH2  (cytoplasm)

979. FFAM10
   FAD + GLUCOA => CO2 + CROCOA + FADH2  (cytoplasm)

980. PGP1
   ARG + O2 => H2O2 + NH3 + OARG  (cytoplasm)

981. DAO17
   D-Proline + O2 => H2O2 + P2C  (cytoplasm)

982. DAO12
   CHP + O2 => H2O2 + PHC1  (cytoplasm)

983. DAO15
   ARG + O2 => GOPEN + H2O2 + NH3  (cytoplasm)

984. DAO16
   GOPEN => AOPEN + Urea  (cytoplasm)

985. ALLC
   ATT <=> UGC + Urea  (cytoplasm)

986. MAOB1
   APRUT + H2O + O2 => H2O2 + N4-Acetylaminobutanal + NH3  (cytoplasm)

987. ADH7i
   H2O + N4-Acetylaminobutanal + NAD => 4-Acetamidobutanoate + H + NADH  (cytoplasm)

988. MAOB3
   5-Hydroxykynurenamine + O2 <=> 4,6-Dihydroxyquinoline + H2O2 + NH3  (cytoplasm)

989. MAOB4
   3-Hydroxykynurenamine + O2 <=> 4,8-Dihydroxyquinoline + H2O2 + NH3  (cytoplasm)

990. AOC3c
   HISTM + O2 => H2O2 + IMAA + NH3  (cytoplasm)

991. ADH7k
   IMAA + NAD => IMAC + NADH  (cytoplasm)

992. AOC3e
   DAPRP + O2 => H2O2 + NH3 + bAPA  (cytoplasm)

993. ADH7a
   NAD + bAPA => NADH + bALA  (cytoplasm)

994. ADH4h
   FAD + HPRO <=> FADH2 + PHC  (cytoplasm)

995. ADH4e
   2 H2O + NAD + PHC <=> EHG + H + NADH  (cytoplasm)

996. ADH4d
   EHG + NAD <=> H2O + HGLUSA + NADH  (cytoplasm)

997. ADH4f
   2 H2O + NADP + PHC <=> EHG + H + NADPH  (cytoplasm)

998. ADH4i
   HPRO + NAD <=> H + NADH + PHC  (cytoplasm)

999. ADH4j
   HPRO + NADP <=> H + NADPH + PHC  (cytoplasm)

1000. PSO
   O2 + PIPC => AMASA + H2O2  (cytoplasm)

1001. PSOa
   O2 + SARC => FORA + GLY + H2O2  (cytoplasm)

1002. NDUFB1
   NADPH + NAD => NADH + NADP  (cytoplasm)

1003. HRMT1L13
   Xanthurenic acid <=> 8-Methoxykynurenate  (cytoplasm)

1004. HRMT1L14
   N-Methyltyramine + SAM => Hordenine + SAH  (cytoplasm)

1005. HRMT1L21
   HIS + SAM => MHIS + SAH  (cytoplasm)

1006. COQ5
   2N6H + SAM => 2NPMP + SAH  (cytoplasm)

1007. DNMT1
   Cytosine (in DNA) + SAM <=> 5-Methylcytosine (in DNA) + SAH  (cytoplasm)

1008. BAT8
   Protein lysine + SAM <=> Protein N6-methyl-L-lysine + SAH  (cytoplasm)

1009. BAT8a
   Protein N6-methyl-L-lysine + SAM <=> Protein DMLYS + SAH  (cytoplasm)

1010. BAT8b
   Protein DMLYS + SAM <=> Protein TMLYS + SAH  (cytoplasm)

1011. SPCS2
   Protein + TMLYS <=> H2O + Protein TMLYS  (cytoplasm)

1012. COMT4
   DHPEG + SAM => MDHPEG + SAH  (cytoplasm)

1013. HNMT
   HISTM + SAM <=> N-Methylhistamine + SAH  (cytoplasm)

1014. MAOB2
   H2O + N-Methylhistamine + O2 <=> H2O2 + MIMAA + NH3  (cytoplasm)

1015. ADH3c
   MIMAA + NAD => MIMAC + NADH  (cytoplasm)

1016. FFB03
   C160ACP + H2O => ACP + C160  (cytoplasm)

1017. FFAM04
   C160 + COA + ATP C10H12N5O13P3 <=> AMP + PALCOA + PPi  (cytoplasm)

1018. FFAM03
   FAD + PALCOA => FADH2 + HDECOA  (cytoplasm)

1019. FFE03
   HDECOA + H + NADPH => NADP + PALCOA  (cytoplasm)

1020. SPTLC1
   PALCOA + SER => CO2 + COA + DHSPH  (cytoplasm)

1021. FVT1
   DHSPH + NADPH => NADP + SPH  (cytoplasm)

1022. FFE02
   H2O + PALCOA => C160 + COA  (cytoplasm)

1023. FFE12
   HHDCOA <=> H2O + HDECOA  (cytoplasm)

1024. FFAM20
   HHDCOA <=> H2O + HDECOA  (cytoplasm)

1025. FFE11
   HHDCOA + NAD <=> HDECOA + NADH  (cytoplasm)

1026. FFB05
   C120ACP + H2O => ACP + C120  (cytoplasm)

1027. FFAM06
   C120 + COA + ATP C10H12N5O13P3 <=> AMP + LCOA + PPi  (cytoplasm)

1028. FFAM14
   FAD + LCOA => FADH2 + TDDCOA  (cytoplasm)

1029. FFE06
   H + NADPH + TDDCOA => LCOA + NADP  (cytoplasm)

1030. FFE10
   HDDCOA <=> H2O + TDDCOA  (cytoplasm)

1031. FFAM18
   HDDCOA <=> H2O + TDDCOA  (cytoplasm)

1032. FFB06
   C140ACP + H2O => ACP + C140  (cytoplasm)

1033. FFAM05
   C140 + COA + ATP C10H12N5O13P3 <=> AMP + PPi + TCOA  (cytoplasm)

1034. FFAM16
   FAD + TCOA => FADH2 + TDECOA  (cytoplasm)

1035. FFE08
   H + NADPH + TDECOA => NADP + TCOA  (cytoplasm)

1036. FFE14
   HTDCOA <=> H2O + TDECOA  (cytoplasm)

1037. FFAM22
   HTDCOA <=> H2O + TDECOA  (cytoplasm)

1038. FFB10
   HBACP <=> BEACP + H2O  (cytoplasm)

1039. FFB11
   BACP + NADP <=> BEACP + H + NADPH  (cytoplasm)

1040. FFB14
   3HDACP <=> DEACP + H2O  (cytoplasm)

1041. FFB29
   C100ACP + NADP <=> DEACP + H + NADPH  (cytoplasm)

1042. FFB17
   3HPACP <=> H2O + HDEACP  (cytoplasm)

1043. FFB35
   C160ACP + NADP <=> HDEACP + H + NADPH  (cytoplasm)

1044. FFB19
   HTDACP <=> H2O + TDEACP  (cytoplasm)

1045. FFB33
   C140ACP + NADP <=> H + NADPH + TDEACP  (cytoplasm)

1046. FFB20
   C120ACP + NADP <=> H + NADPH + TDDACP  (cytoplasm)

1047. FFB32
   HDDACP <=> H2O + TDDACP  (cytoplasm)

1048. FFB24
   HHACP <=> H2O + HEACP  (cytoplasm)

1049. FFB25
   HACP + NADP <=> HEACP + H + NADPH  (cytoplasm)

1050. FFB27
   NADP + OACP <=> H + NADPH + OEACP  (cytoplasm)

1051. FFB37
   HOACP <=> H2O + OEACP  (cytoplasm)

1052. FFB36
   H + NADPH + OODACP <=> HODACP + NADP  (cytoplasm)

1053. OGT
   GDPMAN + MANNAN(n) <=> 1) + GDP + MANNAN(n  (cytoplasm)

1054. FUT41
   GDPMAN => GDP + MANNAN  (cytoplasm)

1055. DPM1
   DOLP + GDPMAN => DOLMANP + GDP  (cytoplasm)

1056. GALGT11
   GD3 + UDPNAG => GD2 + UDP  (cytoplasm)

1057. SGL1
   GD2 => ANA + GM2  (cytoplasm)

1058. COQ2
   4HBZ + NPP => N4HBZ + PPi  (cytoplasm)

1059. COQ3
   N4HBZ => N45HBZ  (cytoplasm)

1060. MMAB
   CACD + ATP C10H12N5O13P3 => ADCD + PI + PPi  (cytoplasm)

1061. MMABa
   Cob(I)alamin + H2O + ATP C10H12N5O13P3 => Cobamide coenzyme + PI + PPi  (cytoplasm)

1062. HK2
   GLAMN + ATP C10H12N5O13P3 => ADP + GA6P  (cytoplasm)

1063. PFKP
   TAG6P + ATP C10H12N5O13P3 => ADP + TAG16P  (cytoplasm)

1064. RBKS
   ADP + DR5P <=> DRIB + ATP C10H12N5O13P3  (cytoplasm)

1065. PANK3a
   Pantetheine + ATP C10H12N5O13P3 => 4PPNTE + ADP  (cytoplasm)

1066. COASYa
   4PPNTE + ATP C10H12N5O13P3 => DPCOA + PPi  (cytoplasm)

1067. COASYb
   DPCOA + ATP C10H12N5O13P3 => ADP + COA  (cytoplasm)

1068. ENPP23
   DPCOA => 4PPNTE + AMP  (cytoplasm)

1069. FACTRA29
   4PPNTE <=> 4PPNTEm  (cytoplasm)

1070. PANK3b
   N-((R)-Pantothenoyl)-CYS + ATP C10H12N5O13P3 => 4PPNCYS + ADP  (cytoplasm)

1071. AKL3La
   ADP + GDP => AMP + GTP  (cytoplasm)

1072. AKL3Lb
   ADP + UDP => AMP + UTP  (cytoplasm)

1073. UCK23
   CYTD + UTP <=> CMP + UDP  (cytoplasm)

1074. AK3L1
   AMP + UTP <=> ADP + UDP  (cytoplasm)

1075. NME21
   UDP + ATP C10H12N5O13P3 <=> ADP + UTP  (cytoplasm)

1076. POLR2K
   UTP <=> PPi  (cytoplasm)

1077. ITPAb
   H2O + UTP => PPi + UMP  (cytoplasm)

1078. ENTPD17
   UTP => PI + UDP  (cytoplasm)

1079. CTPSa
   NH3 + UTP + ATP C10H12N5O13P3 => ADP + CTP + PI  (cytoplasm)

1080. CTPS
   GLN + UTP + ATP C10H12N5O13P3 => ADP + CTP + GLU + PI  (cytoplasm)

1081. AK1a
   AMP + ATP C10H12N5O13P3 <=> 2 ADP  (cytoplasm)

1082. AK5a
   AMP + GTP <=> ADP + GDP  (cytoplasm)

1083. NME7b
   <=>

1084. NME7c
   DIDP + ATP C10H12N5O13P3 <=> ADP + dITP  (cytoplasm)

1085. ITPAa
   dITP + H2O <=> dIMP + PPi  (cytoplasm)

1086. NME28
   GDP + ATP C10H12N5O13P3 <=> ADP + GTP  (cytoplasm)

1087. PO1R2Ka
   ATP C10H12N5O13P3 <=> PPi  (cytoplasm)

1088. PO1R2Kb
   GTP <=> PPi  (cytoplasm)

1089. PO1R2Kc
   PI <=> ADP  (cytoplasm)

1090. PO1R2Kd
   PI <=> GDP  (cytoplasm)

1091. PNPT1a
   PI <=> UDP  (cytoplasm)

1092. PDEc
   COA => ACP + PAP  (cytoplasm)

1093. PRDX5c
   PHE => PAD  (cytoplasm)

1094. PRDX5a
   H2O2 + XL => XLN  (cytoplasm)

1095. ACHE
   ACHO => AC + CHO  (cytoplasm)

1096. NT5M2
   H2O + N156DMBZ <=> PI + alpha-Ribazole  (cytoplasm)

1097. NT5M6
   H2O + NADP <=> NAD + PI  (cytoplasm)

1098. IMPA1
   MI3P => MYOI + PI  (cytoplasm)

1099. NT56
   CMP + H2O => CYTD + PI  (cytoplasm)

1100. UCK21
   CYTD + ATP C10H12N5O13P3 => ADP + CMP  (cytoplasm)

1101. UCK22
   CYTD + GTP => CMP + GDP  (cytoplasm)

1102. AICDAa
   CYTD + H2O => NH3 + URI  (cytoplasm)

1103. NT57
   AMP + H2O => ADN + PI  (cytoplasm)

1104. ENPP21
   FAD => AMP + FMN  (cytoplasm)

1105. ENPP22
   NAD => AMP + NAMRN  (cytoplasm)

1106. NMNAT2
   NAMRN + ATP C10H12N5O13P3 <=> NAD + PPi  (cytoplasm)

1107. NT514
   NAMRN => PI + RNAM  (cytoplasm)

1108. SMPD3
   SM => CDPCHO + CER3  (cytoplasm)

1109. CHIT1
   CHIT + H2O => CHITOB + NAG  (cytoplasm)

1110. HEXA1
   CHITOB => 2 NAG  (cytoplasm)

1111. NEU1
   GM4 => ANA + GALCER  (cytoplasm)

1112. GAAa
   MLT => 2 GLC  (cytoplasm)

1113. GAAc
   6DGLC => GLAC + GLC  (cytoplasm)

1114. GLAa
   MELI => GLAC + GLC  (cytoplasm)

1115. GLAb
   DFUC => GLAC + GLC  (cytoplasm)

1116. DBT4
   TRE => 2 GLC  (cytoplasm)

1117. BST1
   H2O + NADP => ADPRIB2P + NAM  (cytoplasm)

1118. LAP3
   PEPT => PEPT1 + PRO  (cytoplasm)

1119. GGHb
   ADP + PI + THFG(2) => GLU + THF + ATP C10H12N5O13P3  (cytoplasm)

1120. GGHa
   THFG => GLU + THF  (cytoplasm)

1121. NTAN12
   H2O + Maleamate => Maleic acid + NH3  (cytoplasm)

1122. NTAN13
   H2O + Pantetheine <=> Cysteamine + PNTO  (cytoplasm)

1123. PANK
   PNTO + ATP C10H12N5O13P3 => 4PPNTO + ADP  (cytoplasm)

1124. NAORNAH
   NAORNm => ACm + ORNm  (cytoplasm)

1125. ACY1
   H2O + NAORN => AC + ORN  (cytoplasm)

1126. GLNASE
   GLN => GLU + NH3  (cytoplasm)

1127. DPYS1
   5,6-Dihydrouracil + H2O <=> 3-Ureidopropionate  (cytoplasm)

1128. UPB1
   3-Ureidopropionate + H2O => CO2 + NH3 + bALA  (cytoplasm)

1129. DPYS2
   5,6-DihydroTHY + H2O <=> 3-Ureidoisobutyrate  (cytoplasm)

1130. UPB1a
   3-Ureidoisobutyrate + H2O => 3-Aminoisobutanoate + CO2 + NH3  (cytoplasm)

1131. CADc
   CAASP <=> DOROA  (cytoplasm)

1132. ARG1
   ARG => ORN + Urea  (cytoplasm)

1133. GCH13
   GTP + H2O <=> FPTP  (cytoplasm)

1134. GCH
   GTP => AHTD + FOUR  (cytoplasm)

1135. AMPD3
   AMP => IMP + NH3  (cytoplasm)

1136. BLMa
   IMLTex + ATP C10H12N5O13P3 => ADP + IMLT + PI  (cytoplasm)

1137. HPG20
   PPi => 2 PI  (cytoplasm)

1138. NUDT5a
   ATRP + H2O <=> AMP + ATP C10H12N5O13P3  (cytoplasm)

1139. NUDT2a
   GppppG => GMP + GTP  (cytoplasm)

1140. NUDT2b
   UppppU => UMP + UTP  (cytoplasm)

1141. FHIT
   ApppA => ADP + AMP  (cytoplasm)

1142. ENTPD25
   ADP + H2O <=> AMP + PI  (cytoplasm)

1143. ENTPD11
   ADP => AMP + PI  (cytoplasm)

1144. ENTPD12
   GTP => GDP + PI  (cytoplasm)

1145. ENTPD13
   GDP => GMP + PI  (cytoplasm)

1146. ENTPD18
   UDP => PI + UMP  (cytoplasm)

1147. ACYP1b
   AP => AC + PI  (cytoplasm)

1148. atp6IP1
   ATP C10H12N5O13P3 => ADP + HEXT + PI  (cytoplasm)

1149. ENTPD2
   ADP + 3 HEXT + PI => ATP C10H12N5O13P3  (cytoplasm)

1150. HPG19
   HEXT <=> H  (cytoplasm)

1151. HPG13
   2 HEXT + NADH + NADP => NADPH + NAD  (cytoplasm)

1152. ADC
   ARG <=> Agmatine + CO2  (cytoplasm)

1153. DDC3
   TRP <=> CO2 + Tryptamine  (cytoplasm)

1154. MAOB6
   H2O + O2 + Tryptamine <=> H2O2 + INAA + NH3  (cytoplasm)

1155. ADH1c
   INAA + NAD => INAC + NADH  (cytoplasm)

1156. PHECL
   PHE => CO2 + PEA  (cytoplasm)

1157. AOC3d
   PEA => NH3 + PAA  (cytoplasm)

1158. ADH3e
   H2O + NADP + PAA <=> NADPH + PAC  (cytoplasm)

1159. ADH3d
   NAD + PAA <=> NADH + PAC  (cytoplasm)

1160. CHOL2
   PPMVL + ATP C10H12N5O13P3 => ADP + CO2 + IPPP + PI  (cytoplasm)

1161. GGPS1a
   DMPP + IPPP => GPP + PPi  (cytoplasm)

1162. GGPS1b
   GPP + IPPP => FPP + PPi  (cytoplasm)

1163. GGPS1c
   FPP + IPPP => GGPP + PPi  (cytoplasm)

1164. HPG08
   GGPP => PhytylPP  (cytoplasm)

1165. HPG07
   PhytylPP => VITE + VITK  (cytoplasm)

1166. FDFT1b
   2 FPP <=> H + PPi + PSPP  (cytoplasm)

1167. FDFT1c
   H + NADPH + PSPP <=> NADP + PPi + SQL  (cytoplasm)

1168. FDFT1a
   2 FPP + NADPH => NADP + 2 PPi + SQL  (cytoplasm)

1169. IDI1
   IPPP <=> DMPP  (cytoplasm)

1170. URODa
   Uroporphyrinogen I => 4 CO2 + Coproporphyrinogen I  (cytoplasm)

1171. AMD1
   SAM => CO2 + DSAM  (cytoplasm)

1172. PE
   PSm => CO2m + PEm  (cytoplasm)

1173. PEMT2
   PEm + SAMm => PMMEm + SAHm  (cytoplasm)

1174. FACTRA36
   SAH <=> SAHm  (cytoplasm)

1175. DBT1
   DHSP => PALA + PETHAM  (cytoplasm)

1176. CAR4
   CO2 => HCO3  (cytoplasm)

1177. ENO1b
   DHSK <=> DQT  (cytoplasm)

1178. EHHADH3
   CROCOAm => HIBCOAm  (cytoplasm)

1179. FFE18
   HDCOA <=> DECOA + H2O  (cytoplasm)

1180. FFE24
   DECOA + H + NADPH => DCOA + NADP  (cytoplasm)

1181. FFAM33
   DCOA + FAD => DECOA + FADH2  (cytoplasm)

1182. FFAM26
   HDCOA <=> DECOA + H2O  (cytoplasm)

1183. FFE20
   HOCOA <=> H2O + OECOA  (cytoplasm)

1184. FFE04
   H + NADPH + OECOA => NADP + OCOA  (cytoplasm)

1185. FFAM12
   FAD + OCOA => FADH2 + OECOA  (cytoplasm)

1186. FFAM28
   HOCOA <=> H2O + OECOA  (cytoplasm)

1187. FFE23
   HHCOA <=> H2O + HECOA  (cytoplasm)

1188. FFE25
   HECOA + H + NADPH => HCOA + NADP  (cytoplasm)

1189. FFAM32
   FAD + HCOA => FADH2 + HECOA  (cytoplasm)

1190. FFAM31
   HHCOA <=> H2O + HECOA  (cytoplasm)

1191. UROS
   HMB => UPRG  (cytoplasm)

1192. UROD
   UPRG => 4 CO2 + CPP  (cytoplasm)

1193. CPPTRA
   CPP <=> CPPm  (cytoplasm)

1194. CPO
   CPPm + O2m => 2 CO2m + PPHGm  (cytoplasm)

1195. PPOX
   O2 + PPHGm => H2O2m + PPIXm  (cytoplasm)

1196. CTPTRA4
   H2O2 <=> H2O2m  (cytoplasm)

1197. FECH
   PPIXm => PTHm  (cytoplasm)

1198. HCCS
   ACYTm + PTHm => CYTCm  (cytoplasm)

1199. HAL
   HIS <=> NH3 + URO  (cytoplasm)

1200. UROC1
   URO => IMPRO  (cytoplasm)

1201. CYP7B12
   IMPRO + O2 => HTPROP  (cytoplasm)

1202. AMDHD
   H2O + HTPROP => FMGLU + H  (cytoplasm)

1203. HPG26
   HTPROP => CAGLU  (cytoplasm)

1204. HPG27
   CAGLU => CO2 + GLU + NH3  (cytoplasm)

1205. ADCY
   GTP => cGMP + PPi  (cytoplasm)

1206. PDE1A
   cGMP => GMP  (cytoplasm)

1207. ADCY6
   ATP C10H12N5O13P3 => cAMP + PPi  (cytoplasm)

1208. PDE7A
   cAMP => AMP  (cytoplasm)

1209. MIFa
   4HPP <=> HEP  (cytoplasm)

1210. CHOL3
   S23E => LNST  (cytoplasm)

1211. DHCR24b
   LNST => DLNST  (cytoplasm)

1212. HPG10
   DLNST => MCHOL  (cytoplasm)

1213. EBPa
   MCHOL => Methostenol  (cytoplasm)

1214. HPG09
   Methostenol => LTST  (cytoplasm)

1215. CHOL4
   LNST + 7 NADPH + 7 O2 => 2 CO2 + FOUR + 7 NADP + ZYMST  (cytoplasm)

1216. CHOL5
   ZYMST <=> CHOLA  (cytoplasm)

1217. DHCR24c
   CHOLA => LTST  (cytoplasm)

1218. DHCR24a
   CHOLA + NADP => CHOL + NADPH  (cytoplasm)

1219. EBP
   SAM + ZYMST => ERGOST + SAH  (cytoplasm)

1220. RARS
   ARG + ATRNA + ATP C10H12N5O13P3 <=> ALTRNA + AMP + PPi  (cytoplasm)

1221. WARS
   TRNA + TRP + ATP C10H12N5O13P3 => AMP + PPi + TRPTRNA  (cytoplasm)

1222. FARSLB
   PHE + ATP C10H12N5O13P3 + tRNA(Phe) <=> AMP + L-Phenylalanyl-tRNA(Phe) + PPi  (cytoplasm)

1223. HARS
   HIS + HTRNA + ATP C10H12N5O13P3 => AMP + HHTRNA + PPi  (cytoplasm)

1224. LARS2
   LEU + ATP C10H12N5O13P3 + tRNA(Leu) => AMP + L-Leucyl-tRNA + PPi  (cytoplasm)

1225. IARS
   ILE + ATP C10H12N5O13P3 + tRNA(Ile) => AMP + L-Isoleucyl-tRNA(Ile) + PPi  (cytoplasm)

1226. KARS
   LTRNA + LYS + ATP C10H12N5O13P3 => AMP + LLTRNA + PPi  (cytoplasm)

1227. VARS2
   VAL + VTRNA + ATP C10H12N5O13P3 => AMP + PPi + VALTRNA  (cytoplasm)

1228. ACAS1d
   PROP + ATP C10H12N5O13P3 <=> PPi + Propinol adenylate  (cytoplasm)

1229. CADa
   CO2 + GLN + 2 ATP C10H12N5O13P3 => 2 ADP + CAP + GLU + PI  (cytoplasm)

1230. HPAG
   OHDET <=> HHDND  (cytoplasm)

1231. HPG40
   6DGAL + ATP C10H12N5O13P3 <=> ADP + FUC1P  (cytoplasm)

1232. HPG05
   FAD + NADH <=> FADH2 + NAD  (cytoplasm)

1233. FFB45
   3HPACP <=> 2HDACP  (cytoplasm)

1234. FFB46
   AACP + NAD <=> 23DAACP + NADH  (cytoplasm)

1235. CTPTRA2
   ARG <=> ARGm  (cytoplasm)

1236. CTPTRA3
   PHE <=> PHEm  (cytoplasm)

1237. CARTRA8
   SUCxt => FRUxt + GLCxt  (extracellular)

1238. FACTRA14
   IPPMAL <=> IPPMALm  (cytoplasm)

1239. FACTRA25
   DTB <=> DTBm  (cytoplasm)

1240. FACTRA34
   OPP <=> OPPm  (cytoplasm)

1241. FACTRA35
   SAM <=> SAMm  (cytoplasm)

1242. HRMT1L23
   2NPMBm + SAMm => 2NPMMBm + SAHm  (cytoplasm)

1243. CYP39A1a
   2NPMMBm + O2m => 2NMHMBm  (cytoplasm)

1244. FACTRA40
   LYS <=> LYSm  (cytoplasm)

1245. MITTRA1
   O2 <=> O2m  (cytoplasm)

1246. CYP7B13
   2NPMPm + O2m => 2NPMBm  (cytoplasm)

1247. MITTRA10
   CBHCAPm <=> CBHCAP  (cytoplasm)

1248. MITTRA16
   CARm => CAR  (cytoplasm)

1249. MITTRA20
   THRm <=> THR  (cytoplasm)

1250. THRTRNA
   THR + THTRNA + ATP C10H12N5O13P3 => AMP + PPi + THRTRNA  (cytoplasm)

1251. MITTRA21
   AKAm => AKA  (cytoplasm)

1252. MITTRA24
   BACP <=> BACPm  (cytoplasm)

1253. MITTRA25
   HACP <=> HACPm  (cytoplasm)

1254. MITTRA26
   OACP <=> OACPm  (cytoplasm)

1255. MITTRA27
   C100ACP <=> C100ACPm  (cytoplasm)

1256. MITTRA28
   C120ACP <=> AC120ACPm  (cytoplasm)

1257. MITTRA29
   C140ACP <=> C140ACPm  (cytoplasm)

1258. MITTRA31
   C160ACP <=> C160ACPm  (cytoplasm)

1259. MITTRA36
   BACOA <=> BACOAm  (cytoplasm)

1260. MITTRA5
   MTHN <=> MTHNm  (cytoplasm)

1261. MITTRA8
   SERm <=> SER  (cytoplasm)

1262. SDSa
   SER => NH3 + PYR  (cytoplasm)

1263. SDSb
   SER => 2-Aminoacrylate + H2O  (cytoplasm)

1264. SARS1
   SER + ATP C10H12N5O13P3 + tRNA(Ser) <=> AMP + L-Seryl-tRNA(Ser) + PPi  (cytoplasm)

1265. HPG04
   PTH => Hemoglobin  (cytoplasm)

1266. HMOX1
   FADH2 + Hemoglobin + 3 O2 => Biliverdin + CO + FAD + Globin + 3 H2O + Iron  (cytoplasm)

1267. BLVRAa
   Biliverdin + H + NADH => Bilirubin + NAD  (cytoplasm)

1268. BLVRAb
   Biliverdin + H + NADPH => Bilirubin + NADP  (cytoplasm)

1269. GALGT21
   GD3 => ANA + GM3  (cytoplasm)

1270. PPATA
   H2O + PPatp <=> ADP + AMP  (cytoplasm)

1271. SGPL1
   CDAMP => dAMP  (cytoplasm)

1272. NT53
   dAMP + H2O => DA + PI  (cytoplasm)

1273. ADAb
   DA => DIN + NH3  (cytoplasm)

1274. SPNAT
   CIMP => IMP  (cytoplasm)

1275. TGUT-PENDING (TGUT__PENDING)
   CCMP => CMP  (cytoplasm)

1276. NSDHL9
   BA + H + NADPH <=> BO + NADP  (cytoplasm)

1277. NSDHL4
   BO + NAD <=> BA + NADH  (cytoplasm)

1278. DCXR
   NADP + XYT <=> NADPH + XYL  (cytoplasm)

1279. AKR1A4b
   NADPH + XYL => NADP + XYT  (cytoplasm)

1280. FGRP
   NAD + XYT => NADH + XYL  (cytoplasm)

1281. AKR1A4c
   ARAB + NADPH => ARAT + NADP  (cytoplasm)

1282. AHR1a
   ARAT + NAD => ARAB + NADH  (cytoplasm)

1283. CYP24
   ASC => ASCD  (cytoplasm)

1284. NSDHL3
   ASCD => DASC  (cytoplasm)

1285. NSDHL7
   2 ASCD => ASC + DASC  (cytoplasm)

1286. AOX1d
   H2O + O2 + PL => 4-Pyridoxate + O2.-  (cytoplasm)

1287. PNPO1
   O2 + P5P => H2O2 + PL5P  (cytoplasm)

1288. PNPO2
   H2O + O2 + PDLA5P <=> H2O2 + NH3 + PL5P  (cytoplasm)

1289. NT5M4
   H2O + PL5P => PI + PL  (cytoplasm)

1290. PNPO3
   H2O + O2 + PDLA <=> H2O2 + NH3 + PL  (cytoplasm)

1291. PNPO4
   O2 + PYRDX <=> H2O2 + PL  (cytoplasm)

1292. PDXK2
   PL + ATP C10H12N5O13P3 => ADP + PL5P  (cytoplasm)

1293. PDXK1
   PYRDX + ATP C10H12N5O13P3 => ADP + P5P  (cytoplasm)

1294. NT5M3
   H2O + P5P => PI + PYRDX  (cytoplasm)

1295. PDXK3
   PDLA + ATP C10H12N5O13P3 => ADP + PDLA5P  (cytoplasm)

1296. NT5M5
   H2O + PDLA5P => PDLA + PI  (cytoplasm)

1297. DCKb
   DC + ATP C10H12N5O13P3 => ADP + dCMP  (cytoplasm)

1298. NT55
   dCMP + H2O => DC + PI  (cytoplasm)

1299. AICDAb
   DC + H2O => DU + NH3  (cytoplasm)

1300. HIBCHa
   H2O + HPROPCOA => COA + HPROP  (cytoplasm)

1301. SLC27A2
   COA + HPROP + ATP C10H12N5O13P3 <=> AMP + HPROPCOA + PPi  (cytoplasm)

1302. HPG06
   FADH2 + Q => FAD + QH2  (cytoplasm)

1303. HPG44
   O2 + 2 QH2 => 4 HEXT + 2 Q  (cytoplasm)

1304. HPG41
   NADH + Q => 2 HEXT + NAD + QH2  (cytoplasm)